BMPR signaling
Bone morphogenetic protein receptor signal transduction in human disease. Maria Catalina Gomez‐Puerto, et al. J Pathol. 2019 Jan;247(1):9-20. PMC6587955, F1

BMPR signaling. BMPs signal via complexes of type I (BMPRIs) and type II (BMPRIIs) transmembrane kinase receptors. The type II receptor, a constitutively active kinase (shown in the figure as phosphorylated), phosphorylates (specified as P) and activates the type I receptor, upon which intracellular canonical signaling is initiated by phosphorylation of receptor‐regulated R‐SMAD1, 5, and 8. Activated R‐SMADs partner with SMAD4 to transcriptionally regulate expression of specific target genes. BMPR activation can also induce non‐SMAD signaling, e.g. by activating p38 and JNK MAP kinases and small GTPases such as Rho and Rac. Each step in the pathway is fine‐tuned by positive and negative regulation. For example, ligand bioavailability for the receptor can be regulated by ligand‐binding proteins, also called antagonists, which sequester the ligand from interacting with receptors. BMP type III receptors or accessory co‐receptors can enhance BMP signaling by presenting ligands to type I and type II receptors.

Automatic matches of the figure's words to Homo sapiens gene names (unchecked): ACVR1, BMPR2, ACVR2A, ACVR2B, SMAD7, SMAD6, RHO, ID1, ID3
